Type: antibody
Organism: Homo sapiens

Targets:
- [this antibody] down-regulates the activity of CD19 by binding. PMID 25883042
- [this antibody] down-regulates the activity of CD33 by binding. PMID 25883042

Regulator: blinatumomab
Identifier: DB09052